Regulator: ROR2
Type: protein
Organism: Homo sapiens
Identifier: Q01974
Protein name: Tyrosine-protein kinase transmembrane receptor ROR2

Targets:
1. ROR2 up-regulates FLNA by binding. PMID 18667433
2. ROR2 up-regulates MAPK8 by binding. PMID 18667433
3. ROR2 up-regulates ROR2 by binding. PMID 23151663
4. ROR2 down-regulates the activity of VANGL2 by phosphorylation. PMID 23140626